# (Gal)2 (GalNAc)1 (GlcNAc)2
KEGG glycan G06927

Properties
* Mass: 951.9
* Composition: (Gal)2 (GalNAc)1 (GlcNAc)2

Cross-references
* CCSD
* GlyTouCan: G50762OP
* JCGGDB: JCGG-STR012820
